Relations of Homo sapiens DOLPP1 in KEGG, through Pathway Commons
These relations were computed from reaction records, so a cited paper may support only one of the underlying steps.

DOLPP1 catalyses a step that precedes the step catalysed by PIGB; PIGM; PIGV; PIGX.